TGF-beta receptor type-2 (gene TGFBR2, UniProt P37173, HMDBP01237, locus 3p22); also called TGF-beta receptor type II, TGF-beta type II receptor, TGFR-2, TbetaR-II, Transforming growth factor-beta receptor type II

Organism: Homo sapiens
EC: 2.7.11.30
Location: Membrane; Single-pass type I membrane protein
General function: Involved in receptor signaling protein serine/threonine kinase activity
Specific function: On ligand binding, forms a receptor complex consisting of two type II and two type I transmembrane serine/threonine kinases. Type II receptors phosphorylate and activate type I receptors which autophosphorylate, then bind and activate SMAD transcriptional regulators. Receptor for TGF-beta
Domains: Pkinase (PF00069), ecTbetaR2 (PF08917)

Associated metabolites
Magnesium; Manganese; Adenosine triphosphate; ADP; Glycerol (PMID 17139284, 17016423); TGF-beta

Gene Ontology
Component: receptor complex; protein complex; macromolecular complex; cell part; membrane; membrane part; intrinsic to membrane; integral to membrane
Function: signal transducer activity; cation binding; receptor activity; protein kinase activity; protein serine/threonine kinase activity; receptor signaling protein serine/threonine kinase activity; transmembrane receptor protein serine/threonine kinase activity; transforming growth factor beta receptor activity; transforming growth factor beta receptor activity, type ii; nucleoside binding; ion binding; metal ion binding; binding; catalytic activity; transferase activity; transferase activity, transferring phosphorus-containing groups; kinase activity; molecular transducer activity; purine nucleoside binding; adenyl nucleotide binding; adenyl ribonucleotide binding; atp binding
Process: metabolic process; enzyme linked receptor protein signaling pathway; transmembrane receptor protein serine/threonine kinase signaling pathway; transforming growth factor beta receptor signaling pathway; cellular metabolic process; phosphorus metabolic process; protein amino acid phosphorylation; phosphate metabolic process; phosphorylation; cell surface receptor linked signaling pathway; signaling pathway; signaling

References
PMID 14702039, PMID 18691976, PMID 19369195, PMID 17081983, PMID 16959974, PMID 15340161, PMID 17344846, PMID 1310899, PMID 1525823, PMID 7959019, PMID 8812462, PMID 8840968, PMID 8973329, PMID 11483955, PMID 16982625, PMID 11850637, PMID 12121646, PMID 12939140, PMID 9590282, PMID 10789724, PMID 11212236, PMID 12202987, PMID 15235604, PMID 16027248, PMID 15731757